OptFlux repository model iFap484: Butyrate
Organism: Faecalibacterium prausnitzii
6 reactions and 5 genes.

reaction | equation | compartment | EC | gene rule | PMID
_3-hydroxyacyl-CoA dehydrogenase (acetoacetyl-CoA) | NADP+_C21H28N7O17P3 + (S)-3-Hydroxybutanoyl-CoA_C25H38N7O18P3S ⇌ H+ + NADPH_C21H30N7O17P3 + Acetoacetyl-CoA_C25H40N7O18P3S | cytosol | 1.1.1.157 | FAEPRAA2165_01580 | -
acetyl-CoA C-acetyltransferase | 2 Acetyl-CoA_C23H38N7O17P3S ⇌ Coenzyme A_C21H36N7O16P3S + Acetoacetyl-CoA_C25H40N7O18P3S | cytosol | 2.3.1.9 | FAEPRAA2165_01578 | -
_3-hydroxyacyl-CoA dehydratase (3-hydroxybutanoyl-CoA) | (S)-3-Hydroxybutanoyl-CoA_C25H38N7O18P3S → H2O_H2O + Crotonoyl-CoA_C25H40N7O17P3S | cytosol | 4.2.1.55 | FAEPRAA2165_01579 | -
acyl-CoA dehydrogenase (butanoyl-CoA) | 2 NADH_C21H29N7O14P2 + Oxidized ferredoxin_X + Crotonoyl-CoA_C25H40N7O17P3S → 2 NAD+_C21H27N7O14P2 + Reduced ferredoxin_X + Butanoyl-CoA_C25H42N7O17P3S | cytosol | 1.3.8.1 | FAEPRAA2165_01581 | -
NADFAD | 2 NADH_C21H29N7O14P2 + Oxidized ferredoxin_X ⇌ 2 NAD+_C21H27N7O14P2 + Reduced ferredoxin_X | cytosol | - | - | -
Acetyl-CoA:butyrate-CoA transferase | Acetate_C2H4O2 + Butanoyl-CoA_C25H42N7O17P3S → Acetyl-CoA_C23H38N7O17P3S + Butyrate_C4H8O2 | cytosol | 2.8.3.8 | FAEPRAA2165_01575 | -